Ligand: Wnt4
Organism: Mus musculus
Protein name: Protein Wnt-4

Receptors in cell-cell communication lists:
1. Fzd2 (Frizzled-2): listed by Baccin 2020, Cain 2020, CellTalkDB, ConnectomeDB2025, NicheNet v1, OmniPath ligrecextra, Skelly 2018; stimulation; secreted ligand; curators' verdict: correct; PMID 25605717, 31216173, 12325120
2. Fzd6 (Frizzled-6): listed by Baccin 2020, Cain 2020, CellTalkDB, ConnectomeDB2025, NicheNet v1, OmniPath ligrecextra, Skelly 2018; stimulation; secreted ligand; curators' verdict: correct; PMID 21541287, 24032637, 15265686, 24873871, 31216173, 10557084
3. Fzd1 (Frizzled-1): listed by CellTalkDB, ConnectomeDB2025, OmniPath ligrecextra; stimulation; PMID 22954793, 31216173, 32103204
4. Lrp6 (Low-density lipoprotein receptor-related protein 6): listed by CellTalkDB, ConnectomeDB2025, NicheNet v1; predicted; PMID 15555925, 24269653, 31216173
5. Fzd1+Lrp5: listed by CellChatDB v2, LIANA mouse consensus; WNT signalling; secreted signaling; KEGG: mmu04310; PMID 23209147
6. Fzd1+Lrp6: listed by CellChatDB v2, LIANA mouse consensus; WNT signalling; secreted signaling; KEGG: mmu04310; PMID 23209147
7. Fzd10+Lrp5: listed by CellChatDB v2, LIANA mouse consensus; WNT signalling; secreted signaling; KEGG: mmu04310; PMID 23209147
8. Fzd10+Lrp6: listed by CellChatDB v2, LIANA mouse consensus; WNT signalling; secreted signaling; KEGG: mmu04310; PMID 23209147
9. Fzd2+Lrp5: listed by CellChatDB v2, LIANA mouse consensus; WNT signalling; secreted signaling; KEGG: mmu04310; PMID 23209147
10. Fzd2+Lrp6: listed by CellChatDB v2, LIANA mouse consensus; WNT signalling; secreted signaling; KEGG: mmu04310; PMID 23209147
11. Fzd3+Lrp5: listed by CellChatDB v2, LIANA mouse consensus; WNT signalling; secreted signaling; KEGG: mmu04310; PMID 23209147
12. Fzd3+Lrp6: listed by CellChatDB v2, LIANA mouse consensus; WNT signalling; secreted signaling; KEGG: mmu04310; PMID 23209147
13. Fzd4 (Frizzled-4): listed by CellTalkDB, ConnectomeDB2025; PMID 24269653, 19875303, 25605717
14. Fzd4+Lrp5: listed by CellChatDB v2, LIANA mouse consensus; WNT signalling; secreted signaling; KEGG: mmu04310; PMID 23209147
15. Fzd4+Lrp6: listed by CellChatDB v2, LIANA mouse consensus; WNT signalling; secreted signaling; KEGG: mmu04310; PMID 23209147
16. Fzd5 (Frizzled-5): listed by CellTalkDB, ConnectomeDB2025; PMID 24269653, 25605717
17. Fzd5+Lrp5: listed by CellChatDB v2, LIANA mouse consensus; WNT signalling; secreted signaling; KEGG: mmu04310; PMID 23209147
18. Fzd5+Lrp6: listed by CellChatDB v2, LIANA mouse consensus; WNT signalling; secreted signaling; KEGG: mmu04310; PMID 23209147
19. Fzd6+Lrp5: listed by CellChatDB v2, LIANA mouse consensus; WNT signalling; secreted signaling; KEGG: mmu04310; PMID 23209147
20. Fzd6+Lrp6: listed by CellChatDB v2, LIANA mouse consensus; WNT signalling; secreted signaling; KEGG: mmu04310; PMID 23209147
21. Fzd7 (Frizzled-7): listed by CellTalkDB, ConnectomeDB2025; PMID 25605717
22. Fzd7+Lrp5: listed by CellChatDB v2, LIANA mouse consensus; WNT signalling; secreted signaling; KEGG: mmu04310; PMID 23209147
23. Fzd7+Lrp6: listed by CellChatDB v2, LIANA mouse consensus; WNT signalling; secreted signaling; KEGG: mmu04310; PMID 23209147
24. Fzd8 (Frizzled-8): listed by CellTalkDB, ConnectomeDB2025; PMID 25605717
25. Fzd8+Lrp5: listed by CellChatDB v2, LIANA mouse consensus; WNT signalling; secreted signaling; KEGG: mmu04310; PMID 23209147
26. Fzd8+Lrp6: listed by CellChatDB v2, LIANA mouse consensus; WNT signalling; secreted signaling; KEGG: mmu04310; PMID 23209147
27. Fzd9+Lrp5: listed by CellChatDB v2, LIANA mouse consensus; WNT signalling; secreted signaling; KEGG: mmu04310; PMID 23209147
28. Fzd9+Lrp6: listed by CellChatDB v2, LIANA mouse consensus; WNT signalling; secreted signaling; KEGG: mmu04310; PMID 23209147
29. Lrp5 (Low-density lipoprotein receptor-related protein 5): listed by ConnectomeDB2025, NicheNet v1; predicted; PMID 31216173
30. Fzd10 (Frizzled-10): listed by CellTalkDB; PMID 24269653
31. Fzd3 (Frizzled-3): listed by NicheNet v1; predicted
32. Musk (Muscle, skeletal receptor tyrosine-protein kinase): listed by CellTalkDB; PMID 22253844
33. Notch1 (Neurogenic locus notch homolog protein 1): listed by LIANA mouse consensus
34. P2rx4 (P2X purinoceptor 4): listed by NicheNet v1; predicted
35. Ror2 (Tyrosine-protein kinase transmembrane receptor ROR2): listed by NicheNet v1; predicted
36. Sfrp1 (Secreted frizzled-related protein 1): listed by NicheNet v1; predicted
37. Smo (Protein smoothened): listed by LIANA mouse consensus